Organism: Homo sapiens
Source: CollecTRI
Content: signed transcription factor to target gene interactions collected from curated and text-mined resources

Activated targets (1):
- FASN (fatty acid synthase): ExTRI, NTNU curated; PMID 22331133

Repressed targets (1):
- CDKN1A (cyclin dependent kinase inhibitor 1A): ExTRI, NTNU curated; PMID 22253232

Transcription factor: ZBTB7C (zinc finger and BTB domain containing 7C)
